Compound: Pyrimidine 5'-nucleotide
KEGG compound C03536

## Properties
- Formula: C9H14N2O7P
- Exact mass: 293.0539
- Mol weight: 293.1904

## Reactions
- Pyrimidine 5'-nucleotide + H2O <=> Pyrimidine + D-Ribose 5-phosphate + H+ (R02171, EC 3.2.2.10)

## Comment
- Generic compound in reaction hierarchy

## Cross-references
- PubChem: 6341
- ChEBI: 39457
- NIKKAJI: J2.742.971H
